mespaa (ZFIN:ZDB-GENE-000406-8)
Organism: Danio rerio
Type: Gene Ontology causal activity model

Annotated activities:
- mespaa acts causally upstream of or within somite rostral/caudal axis specification [genetic interaction: PMID 27385009]
- mespaa acts causally upstream of or within blood vessel endothelial cell fate specification [mutant phenotype: PMID 27554166]
- mespaa acts causally upstream of or within somite specification [genetic interaction: PMID 27385009]
- mespaa acts causally upstream of or within mesoderm formation [mutant phenotype: PMID 10725245]
- mespaa acts causally upstream of or within gastrulation with mouth forming second [mutant phenotype: PMID 10725245]
- mespaa acts causally upstream of or within heart field specification [mutant phenotype: PMID 27554166]
- mespaa acts causally upstream of or within response to retinoic acid [direct assay: PMID 18261720]
- mespaa acts causally upstream of or within determination of heart left/right asymmetry [genetic interaction: PMID 27554166]